L-beta-Lysine (cpd00840) in ModelSEED biochemistry

formula C6H15N2O2, charge 1, mass 147.0; SMILES [NH3+]CCC[C@H]([NH3+])CC(=O)[O-]; InChIKey QKEWQOJCHPFEAF-YFKPBYRVSA-O

Synonyms: (3S)-3,6-Diaminohexanoate; (3S)-3,6-diaminohexanoate; (3S)-3,6-diazaniumylhexanoate

KEGG C01142; MetaCyc CPD-233; ChEBI 57434; BiGG 36dahx

Formed in:
- L-Lysine <=> L-beta-Lysine (rxn00321, EC 5.4.3.2)
Consumed in:
- L-beta-Lysine <=> (3S,5S)-3,5-Diaminocaproate (rxn02344, EC 5.4.3.3)
- Acetyl-CoA + L-beta-Lysine <=> CoA + H+ + N-epsilon-acetyl-beta-lysine (rxn10445)
- L-beta-Lysine <=> (3S,5S)-3,5-diaminocaproate (rxn19233, EC 5.4.3.3)
- Acetyl-CoA + L-beta-Lysine <=> CoA + H+ + (3S)-6-acetamido-3-aminohexanoate (rxn44215, EC 2.3.1.264)